Type: synthetic organic

Targets:
1. OT receptor [OXTR] (antagonist; pKi 5.0; human; PMID 25654260)
2. V1A receptor [AVPR1A] (antagonist, selective; pKi 9.0; human; PMID 25654260)
3. V2 receptor [AVPR2] (antagonist; pKi 4.5; human; PMID 25654260)

Ligand: Ro5028442